MNXR135858: Lysophospholipase L1 (2-acylglycerophosphoglycerol, n-C16:1) (periplasm)

Reaction: sn-glycero-3-phospho-(1'-rac-glycerol) (MNXM1106891) + hexadecenoate (MNXM900) = 1-Acyl-sn-glycero-3-phosphoglycerol hexadec-9-enoyl (MNXM147674) + H2O (WATER)
Not balanced or not checked.
Compounds:
- sn-glycero-3-phospho-(1'-rac-glycerol) (MNXM1106891; chebi:84515), C6H14O8P, charge -1, SMILES O=P([O-])(OCC(O)CO)OC[C@H](O)CO
- hexadecenoate (MNXM900; seedM:cpd15237)
- 1-Acyl-sn-glycero-3-phosphoglycerol hexadec-9-enoyl (MNXM147674; seedM:cpd15322)
- H2O (WATER; mnx:WATER), H2O, charge 0, SMILES [H]O[H]
EC numbers: 3.1.1.5 (lysophospholipase)

The same reaction in each source database:
- ModelSEED rxn08814 (Lysophospholipase L1 (2-acylglycerophosphoglycerol, n-C16:1) (periplasm); LPLIPAL1G161pp; Lysophospholipase L1 (2-acylglycerophosphoglycerol, n-C16:1)): H2O + 1-Acyl-sn-glycero-3-phosphoglycerol hexadec-9-enoyl = H+ + Glycerophosphoglycerol + hexadecenoate
